Causal activity model. Organism: Homo sapiens.

Other statements:
- XYLT2 (located in Golgi apparatus) [PMID 16569644]

Gene products: XYLT2

Model: XYLT2 (HGNC:15517)